# Follicle-stimulating hormone (FSH)
Organism: Homo sapiens
Source: NetPath pathway

Members (54):
ABL1, AKT1, AKT2, APPL1, ARR3, ARRB1, ARRB2, CDK4, CGA, CREB1, CYP19A1, EGFR, EIF4EBP1, FAAH, FOXO1, FOXO3, FSHB, FSHR, FYN, GJA1, GRK2, GRK4, GRK6, H3-4, HIF1A, HRAS, HSPB1, MAP2K1, MAP2K2, MAPK1, MAPK14, MAPK3, MDM2, MTOR, PDE4A, PLA2G4A, PLCD1, PRKAA2, PRKACA, PRKAR1A, PRKCA, PTPRR, RAF1, RARA, RELA, RHEB, RPS6, RPS6KA3, RPS6KB1, SGK1
SRC, TGM2, TSC2, YWHAQ